Mutual cytokine crosstalk between colon cancer cells and microenvironment initiates development of distant metastases
Mutual cytokine crosstalk between colon cancer cells and microenvironment initiates development of distant metastases. Petr Vaňhara, et al. JAKSTAT. 2013 Apr 1;2(2):e23810. PMC3710323, F1

Figure 1. Paracrine survival loop mediated by TGF-β involves induction of the Smad-dependent pathway in stromal fibroblasts, induction of IL-11 expression, and activation of the gp130STAT pathway.

Candidate Homo sapiens genes, from OCR of the figure and alias matching: TGFB2, SMAD3, TGFB3, IL11, STAT3, TGFB1
